SYNCRIP (Homo sapiens): relations recorded in Comparative Toxicogenomics Database
This database curates links between chemicals and genes. Its gene-to-gene pairs are inferred by rule, often only because both genes are linked to the same chemical, so the cited papers may not show a direct effect.

SYNCRIP has its expression controlled by NOG [PMID 27188386].
SYNCRIP has its state changed by OGA.
SYNCRIP is affected by (-)-demecolcine [PMID 23649840]; 2-amino-14,16-dimethyloctadecan-3-ol [PMID 32044396]; 2-methylcholine [PMID 21179406]; 3',5'-cyclic UMP; 4,4'-sulfonyldiphenol [PMID 34186270]; 5-aza-2'-deoxycytidine [PMID 23300844]; 5-fluorouracil [PMID 17039268]; Arsenic Trioxide [PMID 20458559]; Bisphenol B [PMID 34186270]; CGP 52608 [PMID 28238834]; Copper [PMID 20971185]; N-methyl-4-phenylpyridinium [PMID 24810058]; Selenium [PMID 19244175]; Vincristine [PMID 23649840]; Vitamin E [PMID 19244175]; aflatoxin M1 [PMID 30928695]; all-trans-retinoic acid [PMID 23724009]; aristolochic acid A [PMID 33212167]; arsenite(3-) [PMID 19331829]; atrazine [PMID 22378314]; benzatropine [PMID 34122009]; benzo[a]pyrene [PMID 19770486, 20106945, 21632981]; benzo[a]pyrene diol epoxide I [PMID 19150397, 20018196, 26238291]; bisphenol A [PMID 21932408, 22576693, 25181051, 30816183, 33376534, 34186270 and 1 more]; bisphenol F [PMID 34186270].
SYNCRIP is affected by cadmium atom [PMID 33040242]; caffeine [PMID 35688186]; carbon dioxide [PMID 29980036]; chloropicrin [PMID 26352163]; cisplatin [PMID 23300844]; clozapine [PMID 34122009]; cobalt dichloride [PMID 19320972, 19376846, 24386269]; copper(II) sulfate [PMID 19549813]; coumestrol [PMID 19167446]; cyclosporin A [PMID 22147139]; dorsomorphin [PMID 27188386]; doxorubicin [PMID 29803840]; enzyme inhibitor [PMID 23301498]; ethanol [PMID 28986285]; ethyl methanesulfonate [PMID 23649840]; formaldehyde [PMID 23649840]; gemcitabine [PMID 17039268]; hydrogen peroxide [PMID 20044591]; ivermectin [PMID 32959892]; kojic acid [PMID 16595896]; methyl methanesulfonate [PMID 23649840]; methylarsonous acid [PMID 23487506]; methylmercury chloride [PMID 23179753, 26272509, 27188386, 28001369]; methylparaben [PMID 31745603]; nickel atom [PMID 24768652, 25583101].
SYNCRIP is affected by p-chloromercuribenzoic acid [PMID 27188386]; panobinostat [PMID 27188386]; paracetamol [PMID 21420995, 33387578]; phenylmercury acetate [PMID 26272509, 27188386]; phorbol 13-acetate 12-myristate [PMID 19331829]; piroxicam [PMID 21858171]; ribonucleotide; staurosporine [PMID 19331829]; testosterone enanthate [PMID 17440010]; thapsigargin [PMID 19331829]; thimerosal [PMID 27188386]; trichostatin A [PMID 24935251, 26272509, 27188386]; tunicamycin [PMID 22378314]; valproic acid [PMID 17292431, 19136453, 21427059, 23179753, 24935251, 25192806 and 5 more]; vorinostat [PMID 22083351, 27188386].
SYNCRIP is in a complex with RORA.